# YARS1
Organism: Homo sapiens
Identifier: P54577
Protein name: Tyrosine--tRNA ligase, cytoplasmic

Regulation collected from pathway and interaction resources:
ATF4 (Cyclic AMP-dependent transcription factor ATF-4) induces transcription of YARS1 [ARACNe-GTEx, ReMap, SIGNOR, DoRothEA confidence C; PMID 33384352]
FOXP3 (Forkhead box protein P3) regulates transcription of YARS1 [HTRIdb; PMID 20554955]
MYC (Myc proto-oncogene protein) regulates transcription of YARS1 [ENCODE-proximal, HTRIdb; PMID 18414489]
QRICH1 (Transcriptional regulator QRICH1) induces transcription of YARS1 [SIGNOR; PMID 33384352]
Binding partners, no direction known: YARS1 [DIP, HINT; PMID 25533949]

Intercellular roles and location: extracellular, intracellular